CERS2 (LAG1 homolog, ceramide synthase 2)
Signalling relations curated in SPIKE. Organism: Homo sapiens.

- Upstream: MYC activates (+) CERS2 by transcription regulation. MYC putative target genes [Zeller 2006, PMID 17093053]
- Interacts with: ASGR2 (IP) [PMID 11543633, 16189514]; ATP6V0C (IP) [PMID 16189514]; ATP6V1C1 (Y2H) [PMID 11543633]; ASGR1 (Y2H) [PMID 11543633, 17145710]; RAB5IF (Y2H) [PMID 17145710, 17353931]; SLC22A1 (Y2H) [PMID 11543633, 17145710]; NDN (Y2H) [PMID 17145710, 17353931]